Reaction: Dihydro-O-methylsterigmatocystin <=> Aflatoxin G2
KEGG reaction R10482

Equation
Dihydro-O-methylsterigmatocystin <=> Aflatoxin G2

Compounds
  Dihydro-O-methylsterigmatocystin (C03944, C19H16O6)
  Aflatoxin G2 (C16754, C17H14O7)

Substrate-product pairs
  Dihydro-O-methylsterigmatocystin / Aflatoxin G2 (RC03161)

Pathways
  Aflatoxin biosynthesis (map00254)
  Metabolic pathways (map01100)
  Biosynthesis of secondary metabolites (map01110)

Comment
  G-aflatoxin synthase
  unclear reaction
